2-hydroxyemodin
Homo sapiens, Comparative Toxicogenomics Database, MeSH C053054

Interactions in context:
- CYP1A2 protein results in increased chemical synthesis of 2-hydroxyemodin (PMID 27989148)
- CYP3A4 protein results in increased chemical synthesis of 2-hydroxyemodin (PMID 27989148)

Effects on cell and tissue processes:
- 2-hydroxyemodin affects cellular metabolic process, in Liver, Epithelial Cells, Cell Line, Transformed (PMID 34492313)
